Sodium/glucose cotransporter 5 (gene SLC5A10, UniProt Q6R4Q5, BMDBP02289)

Organism: Bos taurus
Type: enzyme
General function: Involved in sodium ion binding
Specific function: High capacity transporter for mannose and fructose and, to a lesser extent, glucose, AMG, and galactose.

Associated metabolites:
Sodium